# 2-aminoethylphosphonate-pyruvate transaminase
KEGG ortholog K03430
Symbol: phnW
EC: 2.6.1.37

Reactions catalysed
  2-Aminoethylphosphonate + Pyruvate <=> Phosphonoacetaldehyde + L-Alanine (R04152)

Pathways
  Phosphonate and phosphinate metabolism (map00440)
  Metabolic pathways (map01100)
  Microbial metabolism in diverse environments (map01120)

Functional classification
  KEGG Orthology (KO) > Brite Hierarchies > Protein families: metabolism > Amino acid related enzymes
  Enzymes > 2. Transferases > 2.6  Transferring nitrogenous groups > 2.6.1  Transaminases > 2.6.1.37  2-aminoethylphosphonate---pyruvate transaminase
  Amino acid related enzymes > Aminotransferase (transaminase) > Class V

Genes in model organisms
  Pseudomonas aeruginosa PAO1: phnW

Cross-references
  COG: COG0075
  GO: 0047304

References
  Kim AD et al. The 2-aminoethylphosphonate-specific transaminase of the 2-aminoethylphosphonate degradation pathway. J Bacteriol 184:4134-40 (2002) doi:10.1128/JB.184.15.4134-4140.2002
